Research progress of endothelial‐mesenchymal transition in diabetic kidney disease
Research progress of endothelial‐mesenchymal transition in diabetic kidney disease. Ying Chen, et al. J Cell Mol Med. 2022 Jun;26(12):3313-3322. PMC9189345, F2

Signalling pathways of renal fibrosis mediated by endothelial‐mesenchymal transition in DKD, including Hedgehog signalling pathway and glucocorticoid receptor signalling pathway. GRE, glucocorticoid response element; Shh, Sonic Hedgehog; GC, glucocorticoid; GR, glucocorticoid receptor; Ptch, patched; Smo, smoothened

Candidate Homo sapiens genes, from OCR of the figure and alias matching: GC, SHH, CTNNB1, SMO
